Curated chemical-gene interactions, Comparative Toxicogenomics Database (part 2 of 12)
Organism: Homo sapiens

The compound results in increased phosphorylation of protein:
- AKT1, MTOR, PIK3CA (PMID 39032682)
- EIF2A, EIF2AK3 (PMID 37944787)
- MAPK1, MAPK3 (PMID 30292839)
- ESR1 (PMID 32105160)
- ESR2 (PMID 38301581)
- IGF1R (PMID 37717640)
- RB1 (PMID 30684532)

The compound results in increased activity of protein:
- ESR1, ESR2 (PMID 23714657)
- MTF1, NFKB1 (PMID 36534918)
- ACHE (PMID 29079494)
- CASP3 (PMID 39793866)
- CASP9 (PMID 39929295)
- CYP19A1 (PMID 30817981)
- PPARG (PMID 29331639)

The compound affects the expression of mRNA:
- CD27, TNFRSF10A (PMID 33312107)
- GNRH1, GNRHR (PMID 38301581)
- SAA1, SAA2 (PMID 38568856)
- ABCB1 (PMID 30240697)
- CYP11B1 (PMID 26751127)

The compound binds to protein:
- THRA, THRB (PMID 29146198)
- ALB (PMID 24635450)
- ESR1 (PMID 30143207)
- GPER1 (PMID 28858478)

The compound results in increased methylation of promoter:
- CDH1, SFN, TNFRSF10C (PMID 30616060)
- TET2 (PMID 32105160)

The compound results in decreased activity of protein:
- AR (PMID 24563381)
- CYP1A2 (PMID 33312107)
- SLC22A8 (PMID 27989701)

The compound results in decreased secretion of protein:
- CRH (PMID 30940137)
- IL22 (PMID 32911021)
- VEGFA (PMID 34174261)

The compound results in increased secretion of protein:
- CXCL8, IL6 (PMID 34270681)

The compound results in increased expression of:
- CYP1A1, UGT1A1 (PMID 31207516)

The compound affects the activity of protein:
- MAPK1, MAPK3 (PMID 24793377)

The compound results in increased cleavage of protein:
- CASP3 (PMID 33749030)

The compound results in decreased phosphorylation of protein:
- CREB1 (PMID 33749030)

The compound metabolite results in increased activity of protein:
- ESR1 (PMID 27213244)

The compound results in increased acetylation of protein:
- ESR1 (PMID 37315367)

The compound affects the localization of protein:
- NPM1 (PMID 27998958)

The compound analog results in increased activity of protein:
- PPARG (PMID 29331639)

The compound analog binds to protein:
- THRB (PMID 29763311)

Interactions in context:
- [INS protein co-treated with Dexamethasone co-treated with 1-Methyl-3-isobutylxanthine co-treated with Indomethacin co-treated with the compound] results in decreased expression of A2M mRNA (PMID 28628672)
- [INS protein co-treated with Dexamethasone co-treated with 1-Methyl-3-isobutylxanthine co-treated with Indomethacin co-treated with the compound] results in increased expression of AAMDC mRNA (PMID 28628672)
- [INS protein co-treated with Dexamethasone co-treated with 1-Methyl-3-isobutylxanthine co-treated with Indomethacin co-treated with the compound] results in decreased expression of ABCA11P mRNA (PMID 28628672)
- [the compound co-treated with Fulvestrant] results in increased methylation of ABCA2 gene (PMID 31601247)
- ABCB1 promoter SNP affects the reaction [the compound affects the expression of ABCB1 mRNA] (PMID 30240697, 30240697)
- [INS protein co-treated with Dexamethasone co-treated with 1-Methyl-3-isobutylxanthine co-treated with Indomethacin co-treated with the compound] results in decreased expression of ABCC3 mRNA (PMID 28628672)
- [INS protein co-treated with Dexamethasone co-treated with 1-Methyl-3-isobutylxanthine co-treated with Indomethacin co-treated with the compound] results in decreased expression of ABCC5 mRNA (PMID 28628672)
- [the compound co-treated with Fulvestrant] results in increased methylation of ABCF1 gene (PMID 31601247)
- [INS protein co-treated with Dexamethasone co-treated with 1-Methyl-3-isobutylxanthine co-treated with Indomethacin co-treated with the compound] results in increased expression of ABHD17C mRNA (PMID 28628672)
- [INS protein co-treated with Dexamethasone co-treated with 1-Methyl-3-isobutylxanthine co-treated with Indomethacin co-treated with the compound] results in decreased expression of ABHD2 mRNA (PMID 28628672)
- [INS protein co-treated with Dexamethasone co-treated with 1-Methyl-3-isobutylxanthine co-treated with Indomethacin co-treated with the compound] results in increased expression of ABHD5 mRNA (PMID 28628672)
- [INS protein co-treated with Dexamethasone co-treated with 1-Methyl-3-isobutylxanthine co-treated with Indomethacin co-treated with the compound] results in decreased expression of ACAD8 mRNA (PMID 28628672)
- [the compound co-treated with Fulvestrant] results in decreased methylation of ACAD9 gene (PMID 31601247)
- [INS protein co-treated with Dexamethasone co-treated with 1-Methyl-3-isobutylxanthine co-treated with Indomethacin co-treated with the compound] results in decreased expression of ACAN mRNA (PMID 28628672)
- [INS protein co-treated with Dexamethasone co-treated with 1-Methyl-3-isobutylxanthine co-treated with Indomethacin co-treated with the compound] results in decreased expression of ACAT1 mRNA (PMID 28628672)
- [INS protein co-treated with Dexamethasone co-treated with 1-Methyl-3-isobutylxanthine co-treated with Indomethacin co-treated with the compound] results in decreased expression of ACBD5 mRNA (PMID 28628672)
- [INS protein co-treated with Dexamethasone co-treated with 1-Methyl-3-isobutylxanthine co-treated with Indomethacin co-treated with the compound] results in decreased expression of ACIN1 mRNA (PMID 28628672)
- [the compound co-treated with Fulvestrant] results in increased methylation of ACTR1B gene (PMID 31601247)
- [INS protein co-treated with Dexamethasone co-treated with 1-Methyl-3-isobutylxanthine co-treated with Indomethacin co-treated with the compound] results in decreased expression of ADAMTSL1 mRNA (PMID 28628672)
- [INS protein co-treated with Dexamethasone co-treated with 1-Methyl-3-isobutylxanthine co-treated with Indomethacin co-treated with the compound] results in increased expression of ADCY1 mRNA (PMID 28628672)
- [INS protein co-treated with Dexamethasone co-treated with 1-Methyl-3-isobutylxanthine co-treated with Indomethacin co-treated with the compound] results in decreased expression of ADCY4 mRNA (PMID 28628672)
- [INS protein co-treated with Dexamethasone co-treated with 1-Methyl-3-isobutylxanthine co-treated with Indomethacin co-treated with the compound] results in decreased expression of ADCY6 mRNA (PMID 28628672)
- [the compound co-treated with Fulvestrant] affects the methylation of ADGRA3 gene (PMID 31601247)
- [the compound co-treated with Fulvestrant] results in increased methylation of ADI1 gene (PMID 31601247)
- [INS protein co-treated with Dexamethasone co-treated with 1-Methyl-3-isobutylxanthine co-treated with Indomethacin co-treated with the compound] results in decreased expression of ADRA2C mRNA (PMID 28628672)
- [INS protein co-treated with Dexamethasone co-treated with 1-Methyl-3-isobutylxanthine co-treated with Indomethacin co-treated with the compound] results in decreased expression of AFF1 mRNA (PMID 28628672)
- [INS protein co-treated with Dexamethasone co-treated with 1-Methyl-3-isobutylxanthine co-treated with Indomethacin co-treated with the compound] results in decreased expression of AFG3L1P mRNA (PMID 28628672)
- [INS protein co-treated with Dexamethasone co-treated with 1-Methyl-3-isobutylxanthine co-treated with Indomethacin co-treated with the compound] results in increased expression of AGA mRNA (PMID 28628672)
- [the compound co-treated with Fulvestrant] results in increased methylation of AGAP1 gene (PMID 31601247)
- [INS protein co-treated with Dexamethasone co-treated with 1-Methyl-3-isobutylxanthine co-treated with Indomethacin co-treated with the compound] results in decreased expression of AGAP7P mRNA (PMID 28628672)
- [INS protein co-treated with Dexamethasone co-treated with 1-Methyl-3-isobutylxanthine co-treated with Indomethacin co-treated with the compound] results in decreased expression of AGO2 mRNA (PMID 28628672)
- [INS protein co-treated with Dexamethasone co-treated with 1-Methyl-3-isobutylxanthine co-treated with Indomethacin co-treated with the compound] results in decreased expression of AGO3 mRNA (PMID 28628672)
- [the compound co-treated with Fulvestrant] results in increased methylation of AGPAT4 gene (PMID 31601247)
- [INS protein co-treated with Dexamethasone co-treated with 1-Methyl-3-isobutylxanthine co-treated with Indomethacin co-treated with the compound] results in decreased expression of AGPAT4-IT1 mRNA (PMID 28628672)
- [INS protein co-treated with Dexamethasone co-treated with 1-Methyl-3-isobutylxanthine co-treated with Indomethacin co-treated with the compound] results in decreased expression of AGT mRNA (PMID 28628672)
- [INS protein co-treated with Dexamethasone co-treated with 1-Methyl-3-isobutylxanthine co-treated with Indomethacin co-treated with the compound] results in decreased expression of AHNAK mRNA (PMID 28628672)
- [INS protein co-treated with Dexamethasone co-treated with 1-Methyl-3-isobutylxanthine co-treated with Indomethacin co-treated with the compound] results in decreased expression of AHNAK2 mRNA (PMID 28628672)
- [the compound co-treated with Fulvestrant] results in increased methylation of AIFM1 gene (PMID 31601247)
- [INS protein co-treated with Dexamethasone co-treated with 1-Methyl-3-isobutylxanthine co-treated with Indomethacin co-treated with the compound] results in increased expression of AIG1 mRNA (PMID 28628672)
- [INS protein co-treated with Dexamethasone co-treated with 1-Methyl-3-isobutylxanthine co-treated with Indomethacin co-treated with the compound] results in decreased expression of AK1 mRNA (PMID 28628672)
- [INS protein co-treated with Dexamethasone co-treated with 1-Methyl-3-isobutylxanthine co-treated with Indomethacin co-treated with the compound] results in decreased expression of AK3 mRNA (PMID 28628672)
- [the compound co-treated with Fulvestrant] results in decreased methylation of AK4 gene (PMID 31601247)
- [INS protein co-treated with Dexamethasone co-treated with 1-Methyl-3-isobutylxanthine co-treated with Indomethacin co-treated with the compound] results in decreased expression of AKAP12 mRNA (PMID 28628672)
- [INS protein co-treated with Dexamethasone co-treated with 1-Methyl-3-isobutylxanthine co-treated with Indomethacin co-treated with the compound] results in decreased expression of AKR1B1 mRNA (PMID 28628672)
- [INS protein co-treated with Dexamethasone co-treated with 1-Methyl-3-isobutylxanthine co-treated with Indomethacin co-treated with the compound] results in decreased expression of AKR1C1 mRNA (PMID 28628672)
- [the compound co-treated with Fulvestrant] results in decreased methylation of AKTIP gene (PMID 31601247)
- [INS protein co-treated with Dexamethasone co-treated with 1-Methyl-3-isobutylxanthine co-treated with Indomethacin co-treated with the compound] results in decreased expression of ALDH16A1 mRNA (PMID 28628672)
- [INS protein co-treated with Dexamethasone co-treated with 1-Methyl-3-isobutylxanthine co-treated with Indomethacin co-treated with the compound] results in increased expression of ALDH4A1 mRNA (PMID 28628672)
- [INS protein co-treated with Dexamethasone co-treated with 1-Methyl-3-isobutylxanthine co-treated with Indomethacin co-treated with the compound] results in increased expression of ALDOC mRNA (PMID 28628672)
- [INS protein co-treated with Dexamethasone co-treated with 1-Methyl-3-isobutylxanthine co-treated with Indomethacin co-treated with the compound] results in increased expression of ALG14 mRNA (PMID 28628672)
- [the compound co-treated with Fulvestrant] results in increased methylation of ALKBH2 gene (PMID 31601247)
- [the compound co-treated with Fulvestrant] results in increased methylation of ALOX15B gene (PMID 31601247)
- [INS protein co-treated with Dexamethasone co-treated with 1-Methyl-3-isobutylxanthine co-treated with Indomethacin co-treated with the compound] results in decreased expression of ALPK1 mRNA (PMID 28628672)
- [INS protein co-treated with Dexamethasone co-treated with 1-Methyl-3-isobutylxanthine co-treated with Indomethacin co-treated with the compound] results in increased expression of ALPL mRNA (PMID 28628672)
- [INS protein co-treated with Dexamethasone co-treated with 1-Methyl-3-isobutylxanthine co-treated with Indomethacin co-treated with the compound] results in decreased expression of ALS2CL mRNA (PMID 28628672)
- [INS protein co-treated with Dexamethasone co-treated with 1-Methyl-3-isobutylxanthine co-treated with Indomethacin co-treated with the compound] results in increased expression of ALYREF mRNA (PMID 28628672)
- [INS protein co-treated with Dexamethasone co-treated with 1-Methyl-3-isobutylxanthine co-treated with Indomethacin co-treated with the compound] results in decreased expression of AMY1C mRNA (PMID 28628672)
- [INS protein co-treated with Dexamethasone co-treated with 1-Methyl-3-isobutylxanthine co-treated with Indomethacin co-treated with the compound] results in decreased expression of ANKFY1 mRNA (PMID 28628672)
- [the compound co-treated with Fulvestrant] results in increased methylation of ANKRD11 gene (PMID 31601247)
- [INS protein co-treated with Dexamethasone co-treated with 1-Methyl-3-isobutylxanthine co-treated with Indomethacin co-treated with the compound] results in decreased expression of ANKRD11 mRNA (PMID 28628672)
- [INS protein co-treated with Dexamethasone co-treated with 1-Methyl-3-isobutylxanthine co-treated with Indomethacin co-treated with the compound] results in decreased expression of ANKRD12 mRNA (PMID 28628672)
- [INS protein co-treated with Dexamethasone co-treated with 1-Methyl-3-isobutylxanthine co-treated with Indomethacin co-treated with the compound] results in decreased expression of ANKRD13A mRNA (PMID 28628672)
- [INS protein co-treated with Dexamethasone co-treated with 1-Methyl-3-isobutylxanthine co-treated with Indomethacin co-treated with the compound] results in increased expression of ANKRD13B mRNA (PMID 28628672)
- [INS protein co-treated with Dexamethasone co-treated with 1-Methyl-3-isobutylxanthine co-treated with Indomethacin co-treated with the compound] results in increased expression of ANKRD36B mRNA (PMID 28628672)
- [INS protein co-treated with Dexamethasone co-treated with 1-Methyl-3-isobutylxanthine co-treated with Indomethacin co-treated with the compound] results in decreased expression of ANKRD36BP2 mRNA (PMID 28628672)
- [INS protein co-treated with Dexamethasone co-treated with 1-Methyl-3-isobutylxanthine co-treated with Indomethacin co-treated with the compound] results in decreased expression of ANKRD36C mRNA (PMID 28628672)
- [INS protein co-treated with Dexamethasone co-treated with 1-Methyl-3-isobutylxanthine co-treated with Indomethacin co-treated with the compound] results in increased expression of ANKRD53 mRNA (PMID 28628672)
- [the compound co-treated with Fulvestrant] results in increased methylation of ANKRD66 gene (PMID 31601247)
- [INS protein co-treated with Dexamethasone co-treated with 1-Methyl-3-isobutylxanthine co-treated with Indomethacin co-treated with the compound] results in decreased expression of ANKS1A mRNA (PMID 28628672)
- Fulvestrant inhibits the reaction [the compound results in increased expression of ANO1 mRNA] (PMID 34831106)
- [INS protein co-treated with Dexamethasone co-treated with 1-Methyl-3-isobutylxanthine co-treated with Indomethacin co-treated with the compound] results in decreased expression of ANP32A-IT1 mRNA (PMID 28628672)
- [INS protein co-treated with Dexamethasone co-treated with 1-Methyl-3-isobutylxanthine co-treated with Indomethacin co-treated with the compound] results in increased expression of ANXA3 mRNA (PMID 28628672)
- [INS protein co-treated with Dexamethasone co-treated with 1-Methyl-3-isobutylxanthine co-treated with Indomethacin co-treated with the compound] results in increased expression of AP1S2 mRNA (PMID 28628672)
- [INS protein co-treated with Dexamethasone co-treated with 1-Methyl-3-isobutylxanthine co-treated with Indomethacin co-treated with the compound] results in increased expression of AP3M2 mRNA (PMID 28628672)
- [INS protein co-treated with Dexamethasone co-treated with 1-Methyl-3-isobutylxanthine co-treated with Indomethacin co-treated with the compound] results in decreased expression of AP5B1 mRNA (PMID 28628672)
- [INS protein co-treated with Dexamethasone co-treated with 1-Methyl-3-isobutylxanthine co-treated with Indomethacin co-treated with the compound] results in increased expression of APCDD1 mRNA (PMID 28628672)
- [INS protein co-treated with Dexamethasone co-treated with 1-Methyl-3-isobutylxanthine co-treated with Indomethacin co-treated with the compound] results in decreased expression of APEH mRNA (PMID 28628672)
- [INS protein co-treated with Dexamethasone co-treated with 1-Methyl-3-isobutylxanthine co-treated with Indomethacin co-treated with the compound] results in decreased expression of APPL1 mRNA (PMID 28628672)
- [INS protein co-treated with Dexamethasone co-treated with 1-Methyl-3-isobutylxanthine co-treated with Indomethacin co-treated with the compound] results in decreased expression of AQP7 mRNA (PMID 28628672)
- the compound binds to and affects the folding of AR protein (PMID 28751236)
- [the compound binds to and affects the folding of AR protein] affects the reaction [AR protein modified form binds to CREBBP protein modified form] (PMID 28751236)
- [the compound binds to and affects the folding of AR protein] affects the reaction [AR protein modified form binds to NCOA4 protein modified form] (PMID 28751236)
- [the compound binds to and affects the folding of AR protein] inhibits the reaction [AR protein modified form binds to CNOT1 protein modified form] (PMID 28751236)
- [the compound binds to and affects the folding of AR protein] inhibits the reaction [AR protein modified form binds to MED1 protein modified form] (PMID 28751236)
- [the compound binds to and affects the folding of AR protein] inhibits the reaction [AR protein modified form binds to NCOA3 protein modified form] (PMID 28751236)
- [the compound binds to and affects the folding of AR protein] inhibits the reaction [AR protein modified form binds to NR0B1 protein modified form] (PMID 28751236)
- [the compound binds to and affects the folding of AR protein] inhibits the reaction [AR protein modified form binds to RBL2 protein modified form] (PMID 28751236)
- [the compound binds to and affects the folding of AR protein] inhibits the reaction [AR protein modified form binds to SLC30A9 protein modified form] (PMID 28751236)
- [the compound binds to and affects the folding of AR protein] inhibits the reaction [AR protein modified form binds to UBE3A protein modified form] (PMID 28751236)
- [the compound binds to and affects the folding of AR protein] promotes the reaction [AR protein modified form binds to AR protein modified form] (PMID 28751236)
- [the compound binds to and affects the folding of AR protein] promotes the reaction [AR protein modified form binds to TGFB1I1 protein modified form] (PMID 28751236)
- the compound binds to and results in increased activity of AR protein (PMID 23714657, 33049310)
- the compound inhibits the reaction [Dihydrotestosterone binds to and results in increased activity of AR protein] (PMID 27561732)
- the compound inhibits the reaction [Testosterone binds to and results in increased activity of AR protein] (PMID 29392883)
- [INS protein co-treated with Dexamethasone co-treated with 1-Methyl-3-isobutylxanthine co-treated with Indomethacin co-treated with the compound] results in decreased expression of ARGLU1 mRNA (PMID 28628672)
- [the compound co-treated with Fulvestrant] results in decreased methylation of ARHGAP25 gene (PMID 31601247)
- [INS protein co-treated with Dexamethasone co-treated with 1-Methyl-3-isobutylxanthine co-treated with Indomethacin co-treated with the compound] results in decreased expression of ARHGAP29 mRNA (PMID 28628672)
- [INS protein co-treated with Dexamethasone co-treated with 1-Methyl-3-isobutylxanthine co-treated with Indomethacin co-treated with the compound] results in increased expression of ARHGAP39 mRNA (PMID 28628672)
- [INS protein co-treated with Dexamethasone co-treated with 1-Methyl-3-isobutylxanthine co-treated with Indomethacin co-treated with the compound] results in increased expression of ARHGAP5-AS1 mRNA (PMID 28628672)
- [the compound co-treated with Fulvestrant] results in decreased methylation of ARHGEF10 gene (PMID 31601247)
- [the compound co-treated with Fulvestrant] results in decreased methylation of ARHGEF12 gene (PMID 31601247)
- [INS protein co-treated with Dexamethasone co-treated with 1-Methyl-3-isobutylxanthine co-treated with Indomethacin co-treated with the compound] results in increased expression of ARHGEF2 mRNA (PMID 28628672)
- [the compound co-treated with Fulvestrant] results in increased methylation of ARID3B gene (PMID 31601247)
- [INS protein co-treated with Dexamethasone co-treated with 1-Methyl-3-isobutylxanthine co-treated with Indomethacin co-treated with the compound] results in increased expression of ARID5A mRNA (PMID 28628672)
- [INS protein co-treated with Dexamethasone co-treated with 1-Methyl-3-isobutylxanthine co-treated with Indomethacin co-treated with the compound] results in decreased expression of ARIH2 mRNA (PMID 28628672)
- [INS protein co-treated with Dexamethasone co-treated with 1-Methyl-3-isobutylxanthine co-treated with Indomethacin co-treated with the compound] results in decreased expression of ARL17A mRNA (PMID 28628672)
- [INS protein co-treated with Dexamethasone co-treated with 1-Methyl-3-isobutylxanthine co-treated with Indomethacin co-treated with the compound] results in decreased expression of ARL17B mRNA (PMID 28628672)
- [the compound co-treated with Fulvestrant] results in decreased methylation of ARMC12 gene (PMID 31601247)
- [the compound co-treated with Fulvestrant] results in increased methylation of ARNT gene (PMID 31601247)
- [INS protein co-treated with Dexamethasone co-treated with 1-Methyl-3-isobutylxanthine co-treated with Indomethacin co-treated with the compound] results in decreased expression of ARPC1B mRNA (PMID 28628672)
- [INS protein co-treated with Dexamethasone co-treated with 1-Methyl-3-isobutylxanthine co-treated with Indomethacin co-treated with the compound] results in decreased expression of ARPC5 mRNA (PMID 28628672)
- [INS protein co-treated with Dexamethasone co-treated with 1-Methyl-3-isobutylxanthine co-treated with Indomethacin co-treated with the compound] results in increased expression of ARSG mRNA (PMID 28628672)
- [INS protein co-treated with Dexamethasone co-treated with 1-Methyl-3-isobutylxanthine co-treated with Indomethacin co-treated with the compound] results in decreased expression of ASB7 mRNA (PMID 28628672)
- [INS protein co-treated with Dexamethasone co-treated with 1-Methyl-3-isobutylxanthine co-treated with Indomethacin co-treated with the compound] results in decreased expression of ASCC3 mRNA (PMID 28628672)
- [INS protein co-treated with Dexamethasone co-treated with 1-Methyl-3-isobutylxanthine co-treated with Indomethacin co-treated with the compound] results in decreased expression of ASH1L-AS1 mRNA (PMID 28628672)
- [INS protein co-treated with Dexamethasone co-treated with 1-Methyl-3-isobutylxanthine co-treated with Indomethacin co-treated with the compound] results in decreased expression of ASL mRNA (PMID 28628672)
- [INS protein co-treated with Dexamethasone co-treated with 1-Methyl-3-isobutylxanthine co-treated with Indomethacin co-treated with the compound] results in decreased expression of ASMTL-AS1 mRNA (PMID 28628672)
- [INS protein co-treated with Dexamethasone co-treated with 1-Methyl-3-isobutylxanthine co-treated with Indomethacin co-treated with the compound] results in decreased expression of ASPH mRNA (PMID 28628672)
- [INS protein co-treated with Dexamethasone co-treated with 1-Methyl-3-isobutylxanthine co-treated with Indomethacin co-treated with the compound] results in increased expression of ASPSCR1 mRNA (PMID 28628672)
- [INS protein co-treated with Dexamethasone co-treated with 1-Methyl-3-isobutylxanthine co-treated with Indomethacin co-treated with the compound] results in decreased expression of ASRGL1 mRNA (PMID 28628672)
- [the compound co-treated with Fulvestrant] results in increased methylation of ATE1 gene (PMID 31601247)
- Acetylcysteine inhibits the reaction [the compound results in increased expression of ATF4 protein] (PMID 37944787)
- [the compound co-treated with Fulvestrant] results in decreased methylation of ATG10 gene (PMID 31601247)
- [INS protein co-treated with Dexamethasone co-treated with 1-Methyl-3-isobutylxanthine co-treated with Indomethacin co-treated with the compound] results in increased expression of ATG5 mRNA (PMID 28628672)
- [INS protein co-treated with Dexamethasone co-treated with 1-Methyl-3-isobutylxanthine co-treated with Indomethacin co-treated with the compound] results in decreased expression of ATG7 mRNA (PMID 28628672)
- [INS protein co-treated with Dexamethasone co-treated with 1-Methyl-3-isobutylxanthine co-treated with Indomethacin co-treated with the compound] results in decreased expression of ATOSA mRNA (PMID 28628672)
- [the compound co-treated with Fulvestrant] results in decreased methylation of ATP10A gene (PMID 31601247)
- [the compound co-treated with Fulvestrant] results in increased methylation of ATP13A3 gene (PMID 31601247)
- [INS protein co-treated with Dexamethasone co-treated with 1-Methyl-3-isobutylxanthine co-treated with Indomethacin co-treated with the compound] results in increased expression of ATP13A3 mRNA (PMID 28628672)
- [the compound co-treated with Fulvestrant] results in increased methylation of ATP2A3 gene (PMID 31601247)
- [the compound co-treated with Fulvestrant] results in decreased methylation of ATP5IF1 gene (PMID 31601247)
- [INS protein co-treated with Dexamethasone co-treated with 1-Methyl-3-isobutylxanthine co-treated with Indomethacin co-treated with the compound] results in increased expression of ATP5MC1P5 mRNA (PMID 28628672)
- [INS protein co-treated with Dexamethasone co-treated with 1-Methyl-3-isobutylxanthine co-treated with Indomethacin co-treated with the compound] results in increased expression of ATP5MF mRNA (PMID 28628672)
- [INS protein co-treated with Dexamethasone co-treated with 1-Methyl-3-isobutylxanthine co-treated with Indomethacin co-treated with the compound] results in decreased expression of ATP6V0A1 mRNA (PMID 28628672)
- [INS protein co-treated with Dexamethasone co-treated with 1-Methyl-3-isobutylxanthine co-treated with Indomethacin co-treated with the compound] results in decreased expression of ATXN2 mRNA (PMID 28628672)
- [INS protein co-treated with Dexamethasone co-treated with 1-Methyl-3-isobutylxanthine co-treated with Indomethacin co-treated with the compound] results in decreased expression of B3GALNT2 mRNA (PMID 28628672)
- [INS protein co-treated with Dexamethasone co-treated with 1-Methyl-3-isobutylxanthine co-treated with Indomethacin co-treated with the compound] results in decreased expression of B3GALT5-AS1 mRNA (PMID 28628672)
- [INS protein co-treated with Dexamethasone co-treated with 1-Methyl-3-isobutylxanthine co-treated with Indomethacin co-treated with the compound] results in increased expression of BACC1 mRNA (PMID 28628672)
- [INS protein co-treated with Dexamethasone co-treated with 1-Methyl-3-isobutylxanthine co-treated with Indomethacin co-treated with the compound] results in increased expression of BAG4 mRNA (PMID 28628672)
- [INS protein co-treated with Dexamethasone co-treated with 1-Methyl-3-isobutylxanthine co-treated with Indomethacin co-treated with the compound] results in increased expression of BAG5 mRNA (PMID 28628672)
- [the compound co-treated with Fulvestrant] results in increased methylation of BARHL1 gene (PMID 31601247)
- 6,7-dihydroxyflavone inhibits the reaction [the compound results in increased expression of BAX protein] (PMID 33749030)
- [INS protein co-treated with Dexamethasone co-treated with 1-Methyl-3-isobutylxanthine co-treated with Indomethacin co-treated with the compound] results in decreased expression of BAX mRNA (PMID 28628672)
- [the compound co-treated with Fulvestrant] results in decreased methylation of BAZ2B gene (PMID 31601247)
- [the compound co-treated with Fulvestrant] results in increased methylation of BBS12 gene (PMID 31601247)

Compound: bisphenol S (MeSH C543008)
